Nelfinavir
KEGG compound C07257

[Properties]
Formula: C32H45N3O4S
Exact mass: 567.3131
Mol weight: 567.78

[Comment]
Same as: D08259

[Cross-references]
CAS: 159989-64-7
PubChem: 9466
PDB-CCD: 1UN[PDBj]
NIKKAJI: J709.859F
